Reaction: phenylacetyl-CoA (MNXM1104563) + 3 malonyl-CoA (MNXM1106093) = Unknown (MNXM1104963) + 3 CO2 (MNXM13) + 4 CoA (MNXM727276)
Not balanced or not checked.
Compounds:
- phenylacetyl-CoA (MNXM1104563; chebi:57390), C29H38N7O17P3S, charge -4, SMILES CC(C)(COP(=O)([O-])OP(=O)([O-])OC[C@H]1O[C@@H](N2C=NC3=C2N=CN=C3N)[C@H](O)[C@@H]1OP(=O)([O-])[O-])[C@@H](O)C(=O)NCCC(=O)NCCSC(=O)CC1=CC=CC=C1
- malonyl-CoA (MNXM1106093; chebi:57384), C24H33N7O19P3S, charge -5, SMILES CC(C)(COP(=O)([O-])OP(=O)([O-])OC[C@H]1O[C@@H](N2C=NC3=C2N=CN=C3N)[C@H](O)[C@@H]1OP(=O)([O-])[O-])[C@@H](O)C(=O)NCCC(=O)NCCSC(=O)CC(=O)[O-]
- Unknown (MNXM1104963; sabiorkM:7)
- CO2 (MNXM13; chebi:16526), CO2, charge 0, SMILES O=C=O
- CoA (MNXM727276; chebi:57287), C21H32N7O16P3S, charge -4, SMILES CC(C)(COP(=O)([O-])OP(=O)([O-])OC[C@H]1O[C@@H](N2C=NC3=C2N=CN=C3N)[C@H](O)[C@@H]1OP(=O)([O-])[O-])[C@@H](O)C(=O)NCCC(=O)NCCS

The same reaction in each source database:
- SABIO-RK: 3 Malonyl-CoA + Phenylacetyl-CoA = Unknown + 4 Coenzyme A + 3 CO2

Names: acridone synthase; chalcone synthase
EC numbers: 2.3.1.159 (acridone synthase); 2.3.1.74 (chalcone synthase)
Source identifiers: SABIO-RK 15563
MetaNetX MNXR194987
